# The Transmembrane Protein 79 (TMEM79) Family (TC 8.A.227)

Transporter Classification Database family. Class 8: Accessory Factors Involved in Transport; subclass 8.A: Auxiliary transport proteins.

The Transmembrane Protein 79 (TMEM79) Family The TMEM79 protein in humans, Matt, is of 394 aas with a 200 aa long N-terminal domain followed by a C-terminal integral membrane domain with 5 putative TMSs. It regulates TRPV3 (TC# 1.A.4.2.9) (Lei et al. 2023) and contributes to epidermal integrity and the skin barrier function. It also plays roles in the lamellar granule (LG) secretory system and in stratum corneum (SC) epithelial cell formation. It is involvement of skin TRPV3 temperature detection regulation in mice (Lei et al. 2023).